Metalloprotease LoiP (loiP, b2936, UniProt P25894)

Organism: Escherichia coli K-12 MG1655
EC: 3.4.24.-
General function: metallopeptidase activity
Specific function: Metalloprotease that cleaves substrates preferentially between Phe-Phe residues. Plays a role in response to some stress conditions. Seems to regulate the expression of speB.

Gene Ontology:
Function: cell outer membrane; metal ion binding; metalloendopeptidase activity; metallopeptidase activity